Target: AQP7
Organism: Homo sapiens
Identifier: O14520
Protein name: Aquaporin-7

Regulation collected from pathway and interaction resources:
1. Signalling regulators without a cited paper, each activates AQP7: PPARG, RXRA, RXRB, RXRG [Wang]
2. ESR1 (Estrogen receptor) regulates transcription of AQP7 [HTRIdb; PMID 18414489]
3. MYC (Myc proto-oncogene protein) regulates transcription of AQP7 [HTRIdb; PMID 18414489]
4. PPARG (Peroxisome proliferator-activated receptor gamma) induces transcription of AQP7 [ARACNe-GTEx, GEREDB, HOCOMOCO, KEGG, DoRothEA confidence B; PMID 18997160]

Intercellular roles and location: intracellular, ion channel, peripheral, plasma membrane, receptor, transmembrane, transporter